A KEGG ortholog group

[Pathways]
Ribosome (map03010)
Coronavirus disease - COVID-19 (map05171)

[Diseases]
Diamond-Blackfan anemia (H00237)

[Functional classification]
KEGG Orthology (KO) > Brite Hierarchies > Protein families: genetic information processing > Ribosome
Ribosome > Ribosomal proteins > Eukaryotes > Small subunit
Ribosome > Ribosomal proteins > Archaea > Small subunit
Ribosomal proteins [br01610.html] > Ribosomal proteins in prokaryotes and eukaryotes

This ortholog is small subunit ribosomal protein S28e.
KEGG ortholog K02979
Symbol: RP-S28e, RPS28

[Genes in model organisms]
Homo sapiens (human): RPS28
Mus musculus (house mouse): Rps28
Drosophila melanogaster (fruit fly): RpS28a, RpS28b, RpS28-like
Caenorhabditis elegans (nematode): rps-28
Saccharomyces cerevisiae (budding yeast): RPS28B, RPS28A
Arabidopsis thaliana (thale cress): AT3G10090, AT5G03850, RPS28
Rattus norvegicus (rat): Rps28-ps3, 108352027, Rps28-ps5, Rps28-ps4, Rps28l1, Rps28
Danio rerio (zebrafish): rps28
Schizosaccharomyces pombe (fission yeast): rps2802, rps2801
Oryza sativa japonica (Japanese rice): 4331742, 4348607

[Cross-references]
COG: COG2053
GO: 0022627

[References]
Pisarev AV et al. Ribosomal position and contacts of mRNA in eukaryotic translation initiation complexes. EMBO J 27:1609-21 (2008) doi:10.1038/emboj.2008.90
Vladimirov SN et al. Characterization of the human small-ribosomal-subunit proteins by N-terminal and internal sequencing, and mass spectrometry. Eur J Biochem 239:144-9 (1996) PMID:8706699
